Regulon: DhaR regulon
Species: Escherichia coli K-12 MG1655
Database: RegulonDB 14.5
Description: "Dihydroxyacetone Regulator," DhaR, is negatively autoregulated and coordinately activates transcription of the divergent dha operon (dhaKLM), which encodes three subunits of the dihydroxyacetone (DHA) kinase . DhaR is inactivated when DnaK binds to the sensing domain of this regulator, in the absence of DHA . Dephosphorylated DhaL (DhaL::ADP) is an antagonist of DhaK and also is able to form complexes with the sensing domain of DhaR. In the presence of DHA, DhaL::ADP displaces DhaK or blocks the association of the DhaK/DhaR complex and DhaR activates the transcription of the dha operon . DhaR belongs to the family of bacterial enhancer-binding proteins which contain three domains: the sensing domain located in the N terminus, the central AAA+ domain, and the C-terminal domain, which contains a helix-turn-helix motif involved in the interaction with DNA. Although the C-terminal domain and the N-terminal domain from DhaR are similar to those of other members of this group, its central domain is not .
Encoded by: dhaR
Also called: YcgU; DhaR
Active forms: DhaR
Regulator type: transcription factor
Targets: 4 genes (3 activated, 1 repressed, 0 both)
Site symmetry: inverted-repeat

Regulated transcription units and genes:
- dhaR (promoter dhaRp, sigma38): dhaR, DNA-binding transcriptional dual regulator DhaR
    repressor; weak evidence (gene expression analysis). PMID 15616579
- dhaKLM (promoter dhaKp, sigma38): dhaK, dihydroxyacetone kinase subunit K; dhaL, dihydroxyacetone kinase subunit L; dhaM, dihydroxyacetone kinase subunit M
    activator; weak evidence (gene expression analysis). PMID 15616579
